Pathway figure: Secondary Metabolites of Osmanthus fragrans: Metabolism and Medicinal Value
Paper: Secondary Metabolites of Osmanthus fragrans: Metabolism and Medicinal Value. Chen-Chen Fu, et al. Front Pharmacol. 2022;13:922204. PMC9340074, F3
Automatic matches of the figure's words to Homo sapiens gene names (unchecked): TNF, IL6, IL1B, PIK3CA, PIK3CB, PIK3CD, PIK3CG, PIK3R3, PIK3R4, PIK3R5, PIK3R6, PIK3R1, PIK3R2, AKT1, AKT2, AKT3, NFKB1, MAPKAP1, MTOR, RICTOR, MLST8, GSK3A, GSK3B

Caption: Representative medicinal compounds in O. fragrans and their pharmacological mechanisms of action. (A) Pathways by which Dio affects MH7A cell apoptosis. Dio inhibits the production of inflammatory mediators and cytokines (TNF-α, IL-1β, IL-6, etc.) induced by D-GalN and can also regulate the Akt/NF-kB pathway. Dio can also inhibit the PI3K/Akt pathway. PI3k is phosphorylated to generate Akt, and Akt is a key molecule in the activation of the NF-κB signalling pathway. Inhibition of this pathway reduces cell proliferation and inflammatory cytokine production in MH7A cells and promotes apoptosis. (B) Effects of DHQ on the mTORC2/Akt signalling pathway under high-glucose conditions. Reactive oxygen species (ROS) can activate the protein kinase PI3K signalling pathway. There are two downstream pathways of PI3k. In the one presented here, the PI3k-Akt signalling pathway affects mTORC2 and mTORC1. PI3k generates PIP3, PIP3 further activates PDK1, PDK1 activates Akt through phosphorylation, and Akt further activates mTORC2. DHQ has an inhibitory effect on ROS production. After the addition of DHQ, the activity of ROS is reduced, the regulatory effect of ROS on the PI3k pathway is weakened, the expression of Akt, which is downstream of PI3k, is decreased, and the expression of mTORC2, which is downstream of Akt, is inhibited. Akt phosphorylation can regulate GSK3 and reduce cell survival to ameliorate diabetic nephropathy in rats. (Red indicates increase/promotion, green indicates decrease/inhibition, and yellow indicates promotion of the original pathway but inhibition of this pathway.)
